MNXR207216: reaction in the MetaNetX namespace

Reaction: L-citrulline [side 1] + L-valine [side 2] = L-citrulline [side 2] + L-valine [side 1]
Mass and charge balanced. Transport between compartments.
Compounds:
- L-citrulline (MNXM1582139; vmhM:citr_L), C6H13N3O3, charge 0, SMILES NC(=O)NCCC[C@H]([NH3+])C(=O)[O-]
- L-valine (MNXM199; chebi:57762), C5H11NO2, charge 0, SMILES CC(C)[C@H]([NH3+])C(=O)[O-]

The same reaction in each source database:
- VMH r2068: L-valine [cytosol] + L-citrulline [extracellular] => L-citrulline [cytosol] + L-valine [extracellular]
